An enzyme

## Reaction
* ditrans,octacis-undecaprenyl diphosphate + H2O = ditrans,octacis-undecaprenyl phosphate + phosphate

## Reactions in KEGG
* di-trans,poly-cis-Undecaprenyl diphosphate + H2O <=> di-trans,poly-cis-Undecaprenyl phosphate + Orthophosphate (R05627)

## Substrates
* ditrans,octacis-undecaprenyl diphosphate; H2O

## Products
* ditrans,octacis-undecaprenyl phosphate; phosphate

## Pathways
* Peptidoglycan biosynthesis (map00550)
* Teichoic acid biosynthesis (map00552)

This enzyme is undecaprenyl-diphosphate phosphatase.
EC 3.6.1.27
Class: Hydrolases > Acting on acid anhydrides > In phosphorus-containing anhydrides
Systematic name: ditrans,octacis-undecaprenyl-diphosphate phosphohydrolase
Also called: C55-isoprenyl diphosphatase; C55-isoprenyl pyrophosphatase; isoprenyl pyrophosphatase (ambiguous); undecaprenyl pyrophosphate phosphatase; undecaprenyl pyrophosphate pyrophosphatase; UPP phosphatase; Und-PP pyrophosphatase; UppP (ambiguous); BacA; undecaprenyl-diphosphate phosphohydrolase; undecaprenyl-diphosphatase

## Comment
* Isolated from the bacteria Micrococcus lysodeikticus [1], Escherichia coli [2,3,5,6] and Bacillus subtilis [4]. The product of the reaction, ditrans,octacis-undecaprenyl phosphate, is essential for cell wall polysaccharide biosynthesis in these strains.

## Orthologs
* phosphatidylglycerophosphatase B (pgpB, K01096): E. coli pgpB
* undecaprenyl-diphosphatase (bacA, K06153): E. coli bacA
* undecaprenyl-diphosphatase (bcrC, K19302): E. coli ybjG

## History
* EC 3.6.1.27 created 1978, modified 2002, modified 2012

## References
* Goldman R and Strominger JL. Purification and properties of C 55 -isoprenylpyrophosphate phosphatase from Micrococcus lysodeikticus. J Biol Chem 247:5116-22 (1972) PMID:4341539
* El Ghachi M et al. The bacA gene of Escherichia coli encodes an undecaprenyl pyrophosphate phosphatase activity. J Biol Chem 279:30106-13 (2004) PMID:15138271
* El Ghachi M et al. Identification of multiple genes encoding membrane proteins with undecaprenyl pyrophosphate phosphatase (UppP) activity in Escherichia coli. J Biol Chem 280:18689-95 (2005) PMID:15778224
* Bernard R et al. BcrC from Bacillus subtilis acts as an undecaprenyl pyrophosphate phosphatase in bacitracin resistance. J Biol Chem 280:28852-7 (2005) PMID:15946938
* Tatar LD et al. An Escherichia coli undecaprenyl-pyrophosphate phosphatase implicated in undecaprenyl phosphate recycling. Microbiology 153:2518-29 (2007) PMID:17660416
* Touze T et al. Substrate specificity and membrane topology of Escherichia coli PgpB, an undecaprenyl pyrophosphate phosphatase. J Biol Chem 283:16573-83 (2008) PMID:18411271
